INPP5B
Type: protein
Organism: Homo sapiens
Identifier: P32019
Protein name: Type II inositol 1,4,5-trisphosphate 5-phosphatase

Curated causal relations that act on it:
- RAB5A (Ras-related protein Rab-5A) up-regulates the activity of INPP5B by binding.
  Evidence (PMID 33722976; Homo sapiens): We report that Rab5 acts at the plasma membrane, downstream of ruffling, to promote macropinosome sealing and scission. Rab5 is recruited to plasmalemmal circular ruffles before macropinosome closure. Rab5 effectors Inpp5b, OCRL and APPL1 localize to macropinocytic cups and vesicles, and are required for macropinosome sealing. The mammalian 5-phosphatases Inpp5b and OCRL, which can degrade PtdIns(4,5)P2, are both Rab5-associating effectors implicated in endocytosis and macropinocytosis